MNXR94954: 3-oxoacyl-[acyl-carrier-protein] synthase (n-C10:0)

Reaction: CO2 (MNXM13) + 3-Oxodecanoyl-[acyl-carrier protein] (MNXM728594) + acyl carrier protein = carboxyacetyl-[acyl-carrier protein] (MNXM731937) + Octanoyl-ACP (n-C8:0ACP) (MNXM90185)
Not balanced or not checked.
Compounds:
- CO2 (MNXM13; chebi:16526), CO2, charge 0, SMILES O=C=O
- 3-Oxodecanoyl-[acyl-carrier protein] (MNXM728594; biggM:3odecACP)
- acyl carrier protein (named as in the source reaction)
- carboxyacetyl-[acyl-carrier protein] (MNXM731937; chebi:17330), C3H3O3S*, charge 0, SMILES [*]SC(=O)CC(=O)O
- Octanoyl-ACP (n-C8:0ACP) (MNXM90185; biggM:ocACP), C19H35N2O8PS*, charge -1, SMILES [*]OP(=O)([O-])OCC(C)(C)C(O)C(=O)NCCC(=O)NCCSC(=O)CCCCCCC
EC numbers: 2.3.1.86 (fatty-acyl-CoA synthase system)

The same reaction in each source database:
- BiGG 3OAS100 (3-oxoacyl-[acyl-carrier-protein] synthase (n-C10:0)): 3-Oxodecanoyl-[acyl-carrier protein] + Acyl carrier protein + CO2 CO2 = H+ + Malonyl-[acyl-carrier protein] + Octanoyl-ACP (n-C8:0ACP)
- BiGG 3OAS100_1 (3-oxoacyl-[acyl-carrier-protein] synthase (n-C10:0)): 3-Oxodecanoyl-[acyl-carrier protein] + Acyl carrier protein + CO2 CO2 = Malonyl-[acyl-carrier protein] + Octanoyl-ACP (n-C8:0ACP)
- BiGG 3OAS100_h (3-oxoacyl-[acyl-carrier-protein] synthase (n-C10:0)): 3-Oxodecanoyl-[acyl-carrier protein] + Acyl carrier protein + CO2 CO2 = H+ + Malonyl-[acyl-carrier protein] + Octanoyl-ACP (n-C8:0ACP)
- BiGG 3OAS100_m (3-oxoacyl-[acyl-carrier-protein] synthase (C10:0 forming)(mitochondrial)): Acyl carrier protein + CO2 CO2 + 3-Oxodecanoyl-[acyl-carrier protein] = H+ + Malonyl-[acyl-carrier protein] + Octanoyl-ACP (n-C8:0ACP)
